quercetin 2,3-dioxygenase
KEGG ortholog K06911
Symbol: PIR
EC: 1.13.11.24

Functional classification
* KEGG Orthology (KO) > Not Included in Pathway or Brite > Unclassified: metabolism > Enzymes with EC numbers
* Enzymes > 1. Oxidoreductases > 1.13  Acting on single donors with incorporation of molecular oxygen (oxygenases) > 1.13.11  With incorporation of two atoms of oxygen > 1.13.11.24  quercetin 2,3-dioxygenase

Genes in model organisms
* Homo sapiens (human): PIR
* Mus musculus (house mouse): Pir
* Arabidopsis thaliana (thale cress): AT1G50590, AT2G43120, PRN
* Escherichia coli K-12 MG1655: yhhW
* Rattus norvegicus (rat): Pir
* Danio rerio (zebrafish): pir
* Oryza sativa japonica (Japanese rice): 4334762, 4345385, 4347417
* Mycobacterium tuberculosis H37Rv: Rv0181c
* Pseudomonas aeruginosa PAO1: PA1205, PA1210, PA2418, PA3240
* Synechocystis sp. PCC 6803: sll1773

Cross-references
* COG: COG1741
* GO: 0008127

References
* Adams M and Jia Z. Structural and biochemical analysis reveal pirins to possess quercetinase activity. J Biol Chem 280:28675-82 (2005) doi:10.1074/jbc.M501034200
